Reaction: (R)-3,4-dihydroxyphenylethyleneglycol [side 1] = (R)-3,4-dihydroxyphenylethyleneglycol [side 2]
Mass and charge balanced. Transport between compartments.

The same reaction in each source database:
- BiGG: 3,4-Dihydroxyphenylethyleneglycol [extracellular] = 3,4-Dihydroxyphenylethyleneglycol [cytosol]
- BiGG: 3,4-Dihydroxyphenylethyleneglycol [model boundary] = 3,4-Dihydroxyphenylethyleneglycol [extracellular]
- VMH: 3,4-Dihydroxyphenylethyleneglycol [cytosol] => 3,4-Dihydroxyphenylethyleneglycol [extracellular]

Names: 3,4-Dihydroxyphenylethyleneglycol transport (diffusion); 3,4-Dihydroxyphenylethyleneglycol exchange

Source identifiers: BiGG 34DHOXPEGt, BiGG EX_34dhoxpeg_e, VMH 34DHOXPEGt
MetaNetX MNXR94834
